L-methionine biosynthesis via salvage pathway in Leptospira interrogans serogroup Icterohaemorrhagiae serovar Lai (strain 56601)

Class: Amino-acid biosynthesis

Sub-pathway: S-methyl-5-thio-alpha-D-ribose 1-phosphate from S-methyl-5'-thioadenosine (phosphorylase route)
Step 1 of 1: S-methyl-5'-thioadenosine phosphorylase, gene mtnP (LA_4248), UniProt Q8CXR2, EC 2.4.2.28
  S-methyl-5'-thioadenosine + phosphate = 5-(methylsulfanyl)-alpha-D-ribose 1-phosphate + adenine [RHEA:11852]
  Evidence for the pathway: by sequence model

Sub-pathway: L-methionine from S-methyl-5-thio-alpha-D-ribose 1-phosphate
Step 1 of 6: Methylthioribose-1-phosphate isomerase, gene mtnA (LA_2868), UniProt Q8F2A8, EC 5.3.1.23
  5-(methylsulfanyl)-alpha-D-ribose 1-phosphate = 5-(methylsulfanyl)-D-ribulose 1-phosphate [RHEA:19989]
  Function: Catalyzes the interconversion of methylthioribose-1-phosphate (MTR-1-P) into methylthioribulose-1-phosphate (MTRu-1-P).
  Evidence for the pathway: by sequence model
Step 2 of 6: Methylthioribulose-1-phosphate dehydratase, gene mtnB (LB_292), UniProt Q8EXC1, EC 4.2.1.109
  5-(methylsulfanyl)-D-ribulose 1-phosphate = 5-methylsulfanyl-2,3-dioxopentyl phosphate + H2O [RHEA:15549]
  Cofactors: Zn(2+)
  Function: Catalyzes the dehydration of methylthioribulose-1-phosphate (MTRu-1-P) into 2,3-diketo-5-methylthiopentyl-1-phosphate (DK-MTP-1-P).
  Evidence for the pathway: by sequence model
Step 3 of 6: Enolase-phosphatase E1, gene mtnC (LA_0929), UniProt Q8F7L5, EC 3.1.3.77
  5-methylsulfanyl-2,3-dioxopentyl phosphate + H2O = 1,2-dihydroxy-5-(methylsulfanyl)pent-1-en-3-one + phosphate [RHEA:21700]
  Cofactors: Mg(2+)
  Function: Bifunctional enzyme that catalyzes the enolization of 2,3-diketo-5-methylthiopentyl-1-phosphate (DK-MTP-1-P) into the intermediate 2-hydroxy-3-keto-5-methylthiopentenyl-1-phosphate (HK-MTPenyl-1-P), which is then dephosphorylated to form the acireductone 1,2-dihydroxy-3-keto-5-methylthiopentene (DHK-MTPene).
  Evidence for the pathway: by sequence model
Step 4 of 6: Enolase-phosphatase E1, gene mtnC (LA_0929), UniProt Q8F7L5, EC 3.1.3.77
  5-methylsulfanyl-2,3-dioxopentyl phosphate + H2O = 1,2-dihydroxy-5-(methylsulfanyl)pent-1-en-3-one + phosphate [RHEA:21700]
  Cofactors: Mg(2+)
  Function: Bifunctional enzyme that catalyzes the enolization of 2,3-diketo-5-methylthiopentyl-1-phosphate (DK-MTP-1-P) into the intermediate 2-hydroxy-3-keto-5-methylthiopentenyl-1-phosphate (HK-MTPenyl-1-P), which is then dephosphorylated to form the acireductone 1,2-dihydroxy-3-keto-5-methylthiopentene (DHK-MTPene).
  Evidence for the pathway: by sequence model
Step 5 of 6: Acireductone dioxygenase, gene mtnD (LB_293), UniProt Q8EXC0, EC 1.13.11.54, 1.13.11.53
  1,2-dihydroxy-5-(methylsulfanyl)pent-1-en-3-one + O2 = 3-(methylsulfanyl)propanoate + CO + formate + 2 H(+) [RHEA:14161]
  1,2-dihydroxy-5-(methylsulfanyl)pent-1-en-3-one + O2 = 4-methylsulfanyl-2-oxobutanoate + formate + 2 H(+) [RHEA:24504]
  Cofactors: Fe(2+), Ni(2+)
  Function: Catalyzes 2 different reactions between oxygen and the acireductone 1,2-dihydroxy-3-keto-5-methylthiopentene (DHK-MTPene) depending upon the metal bound in the active site. Fe-containing acireductone dioxygenase (Fe-ARD) produces formate and 2-keto-4-methylthiobutyrate (KMTB), the alpha-ketoacid precursor of methionine in the methionine recycle pathway. Ni-containing acireductone dioxygenase (Ni-ARD) produces methylthiopropionate, carbon monoxide and formate, and does not lie on the methionine recycle pathway.
  Evidence for the pathway: by sequence model
